Schematic model of Zfra/WOX1 involvement in TNF signaling
Zfra affects TNF-mediated cell death by interacting with death domain protein TRADD and negatively regulates the activation of NF-κB, JNK1, p53 and WOX1 during stress response. Qunying Hong, et al. BMC Mol Biol. 2007;8:50-50. PMC1904229, Figure 12

A schematic model of Zfra/WOX1 involvement in TNF signaling. TNF is able to initiate two counteractive pathways – one apoptotic and the other protective. (A) In the death pathway, binding of TNF to the cognate p55-TNF receptor (TNFR) results in recruitment of death domain proteins TRADD, FADD and RIP, thus generating the so called death-inducing signaling complex (DISC). Caspase 8 and downstream effectors are then activated to induce cell death at the mitochondrial and nuclear levels [16,17]. In this study, we discovered that Zfra physically interacts with TRADD and WOX1, and that WOX1 binds TRADD. Thus, Zfra and WOX1 are likely to be recruited to the DISC. WOX1 enhances TNF cytotoxicity [3], and Zfra counteracts the WOX1 function. Zfra either enhances or inhibits the function of death domain proteins (open arrow). Thus, the ying and yang of cell death depends upon the strength of DISC formation and the counteractive or enhancing force of Zfra. (B) In the protective pathway, p55-TNF recruits TRADD, TRAF2 and RIP, followed by activating several downstream adaptors and finally JNK1 and NF-κB. We determined that overexpressed Zfra sequesters p53, WOX1, and NF-κB in the cytoplasm. Thus, Zfra is likely to bind and block the function of these proteins during TNF signaling (see each step marked by a number). In Step 1, at the membrane level, Zfra binds TRADD in the presence of TRADD, TRAF2, RIP and WOX1. In Step 2, a trimolecular complex of Zfra/JNK1/WOX1 may form when JNK1 is activated by the upstream activated MEK. Zfra binds and counteracts the apoptotic function of JNK1. Also, JNK1 counteracts the apoptotic function of WOX1 [6]. In Step 3, MEK activates ERK, and that Zfra may bind and sequester ERK to the cytoplasm. In Step 4, phosphorylation of IκBα by IKK causes degradation of IκBα and release of NF-κB for nuclear translocation. Again, Zfra is able to bind and sequester NF-κB in the cytoplasm. In Step 5 and 6, TNF induces NF-κB activation, and then NF-κB activates p53 [22]. The non-ankyrin C-terminus of IκBα physically interacts with cytosolic p53 [25]. p53 is functionally associated with WOX1, and both proteins may induce apoptosis synergistically [3,4,6,8]. Thus, an in vivo complex of Zfra with IκBα/p53/WOX1 or p53/WOX1 is likely (Chang et al., submitted).

Possible Homo sapiens genes, matched automatically to the figure's text: TRADD, FADD, TRAF2
